Organism: Homo sapiens

Components:
1. BDP1 (Transcription factor TFIIIB component B'' homolog, UniProt A6H8Y1)
2. TBP (TATA-box-binding protein, UniProt P20226)
3. BRF1 (Transcription factor IIIB 90 kDa subunit, UniProt Q92994)

Reactome: R-HSA-83719
Evidence: biological system reconstruction evidence based on paralogy evidence used in manual assertion (ECO:0005546)
References: PMID 11121026, PMID 12381659

Complex: General transcription factor TFIII3B complex, BRF1 variant
Complex Portal accession: CPX-2396

Key RNA polymerase III (CPX-2393/CPX-7482) transcription factor which binds type 1 and 2 Pol III promoters. TFIIIB binds to DNA through recognition of the TATA box by TBP.The binding of TFIIIB to the promoter drives the recruitment of Pol III. TF3IIIB also plays a role in the opening of the transcription bubble.

Gene Ontology: RNA polymerase III type 3 promoter sequence-specific DNA binding (GO:0001006); transcription factor TFIIIB complex (GO:0000126); RNA polymerase III general transcription initiation factor activity (GO:0000995); positive regulation of transcription by RNA polymerase III (GO:0045945); nucleus (GO:0005634)